RPS25: innate immunity interactions
Curated in InnateDB. Organism: Homo sapiens.

- LYL1 interacts with RPS25 (physical association; RPS25 dna). chromatin immunoprecipitation array, lymphocyte, chronic myeloid leukemia cell line, PMID 18160048